EC 1.1.1.424: D-xylose 1-dehydrogenase (NADP+, D-xylono-1,4-lactone-forming) (BRENDA)
Reaction: D-xylose + NADP+ = D-xylono-1,4-lactone + NADPH + H+
Class: Oxidoreductases > Acting on the CH-OH group of donors > With NAD+ or NADP+ as acceptor
Synonyms: D-xylose dehydrogenase, Gfo6, HVO_B0028, xacA, XDH
BRENDA pathways: Entner Doudoroff pathway; d-xylose degradation
KEGG pathways: Biosynthesis of secondary metabolites; Microbial metabolism in diverse environments; Pentose and glucuronate interconversions; Pentose phosphate pathway
MetaCyc pathways: D-xylose degradation III; D-xylose degradation IV; D-xylose degradation V; D-xylose degradation VI; Entner-Doudoroff pathway II (non-phosphorylative); Entner-Doudoroff pathway III (semi-phosphorylative)

Sutter, J.; Johnsen, U.; Schönheit, P. Characterization of a pentonolactonase involved in D-xylose and L-arabinose catabolism in the haloarchaeon Haloferax volcanii (2017), FEMS Microbiol. Lett., 364, fnx140 .
Organisms: Haloferax volcanii, Haloferax volcanii DSM 3757, Haloferax volcanii H26
Protein: xacA (D4GP29) [Haloferax volcanii, Haloferax volcanii DSM 3757]
Natural substrates and products: D-xylose + NADP+ -> D-xylono-gamma-lactone + NADPH + H+ [Haloferax volcanii, Haloferax volcanii H26]
Substrates and products: D-xylose + NADP+ -> D-xylono-1,4-lactone + NADPH + H+ [Haloferax volcanii, Haloferax volcanii DSM 3757]
Cofactors: NADP+ [Haloferax volcanii]
Metals and ions: Mg2+ (50 mM used in assay conditions) [Haloferax volcanii]
Specific activity: 6 µmol/min/mg (pH 8.2, 42°C) [Haloferax volcanii]
Function: physiological function (Haloferax volcanii degrades the pentoses D-xylose and L-arabinose via an oxidative pathway to 2-oxoglutarate as an intermediate. The initial dehydrogenases of the pathway, D-xylose dehydrogenase (XDH) and L-arabinose dehydrogenase (L-AraDH) catalyze the NADP+ dependent D-xylose and L-arabinose oxidation) [Haloferax volcanii]
Purification: Ni-NTA column chromatography, and Superdex 200 gel filtration [Haloferax volcanii]
Names used: D-xylose dehydrogenase [Haloferax volcanii]; XDH [Haloferax volcanii]

Johnsen, U.; Schonheit, P. Novel xylose dehydrogenase in the halophilic archaeon Haloarcula marismortui (2004), J. Bacteriol., 186, 6198-6207 .
Organisms: Haloarcula marismortui, Haloarcula marismortui DSM 3752
Protein: gfo6 (Q5UY95) [Haloarcula marismortui, Haloarcula marismortui DSM 3752]
Natural substrates and products: D-xylose + NAD+ -> D-xylonolactone + H+ + NADH [Haloarcula marismortui, Haloarcula marismortui DSM 3752]; D-xylose + NADP+ -> D-xylono-1,4-lactone + NADPH + H+ [Haloarcula marismortui, Haloarcula marismortui DSM 3752]
Substrates and products: D-glucose + NADP+ -> D-gluconolactone + NADPH + H+ [Haloarcula marismortui, Haloarcula marismortui DSM 3752]; D-ribose + NADP+ -> D-ribonolactone + H+ + NADPH [Haloarcula marismortui, Haloarcula marismortui DSM 3752]
Cofactors: NAD+ [Haloarcula marismortui]; NADP+ [Haloarcula marismortui]
Activators (+): KCl (maximum activity at 1.5 M, strong stimulation) [Haloarcula marismortui]; MgCl2 (maximum activity at 0.1 M, strong stimulation) [Haloarcula marismortui]; NaCl (maximum activity at 1.5 M, strong stimulation) [Haloarcula marismortui]
KM: 0.15 mM for NADP+ (pH 8.3, 37°C) [Haloarcula marismortui]; 0.9 mM for NAD+ (pH 8.3, 37°C) [Haloarcula marismortui]; 1.2 mM for D-xylose (pH 8.3, 37°C) [Haloarcula marismortui]; 2.3 mM for D-ribose (pH 8.3, 37°C) [Haloarcula marismortui]; 64 mM for D-glucose (pH 8.3, 37°C) [Haloarcula marismortui]
kcat: 273 s-1 for D-glucose (pH 8.3, 37°C) [Haloarcula marismortui]; 356 s-1 for D-xylose (pH 8.3, 37°C) [Haloarcula marismortui]; 360 s-1 for D-ribose (pH 8.3, 37°C) [Haloarcula marismortui]
kcat/KM: 4.3 mM-1 s-1 for D-glucose (pH 8.3, 37°C) [Haloarcula marismortui]; 157 mM-1 s-1 for D-ribose (pH 8.3, 37°C) [Haloarcula marismortui]; 297 mM-1 s-1 for D-xylose (pH 8.3, 37°C) [Haloarcula marismortui]
Specific activity: 100 µmol/min/mg (pH 8.3, 37°C) [Haloarcula marismortui]
Subunits: tetramer (4 * 57000, SDS-PAGE, 4 * 39900, calculated from sequence) [Haloarcula marismortui]
Molecular weight: 175000 Da (gel filtration) [Haloarcula marismortui]
pH optimum: 8.3 (presence of 1.5 M KCl) [Haloarcula marismortui]
pH range: 7 (50% of maximum activity) [Haloarcula marismortui]; 9 (50% of maximum activity) [Haloarcula marismortui]
Temperature optimum: 50 °C (presence of 1.5 M KCl) [Haloarcula marismortui]
Cloning: expression in Escherichia coli [Haloarcula marismortui]
Purification: both native and recombinant protein [Haloarcula marismortui]
Names used: Gfo6 [Haloarcula marismortui]; xacA [Haloarcula marismortui]

Johnsen, U.; Dambeck, M.; Zaiss, H.; Fuhrer, T.; Soppa, J.; Sauer, U.; Schonheit, P. D-Xylose degradation pathway in the halophilic archaeon Haloferax volcanii (2009), J. Biol. Chem., 284, 27290-27303 .
Organisms: Haloferax volcanii, Haloferax volcanii DSM 3757
Protein: xacA (D4GP29) [Haloferax volcanii, Haloferax volcanii DSM 3757]
Natural substrates and products: D-xylose + NAD+ -> D-xylonolactone + NADH + H+ [Haloferax volcanii, Haloferax volcanii DSM 3757]; D-xylose + NADP+ -> D-xylono-1,4-lactone + NADPH + H+ [Haloferax volcanii, Haloferax volcanii DSM 3757]; no substrates: L-arabinose, D-arabinose, D-ribose, D-mannose, and L-mannose [Haloferax volcanii, Haloferax volcanii DSM 3757]
Substrates and products: D-glucose + NADP+ -> D-gluconolactone + NADPH + H+ [Haloferax volcanii, Haloferax volcanii DSM 3757]
Cofactors: NAD+ (NADP+ is preferred over NAD+) [Haloferax volcanii]; NADP+ (NADP+ is preferred over NAD+) [Haloferax volcanii]
KM: 0.031 mM for NADP+ (pH 7.5, 42°C) [Haloferax volcanii]; 0.36 mM for NAD+ (pH 7.5, 42°C) [Haloferax volcanii]; 4.7 mM for D-xylose (pH 7.5, 42°C) [Haloferax volcanii]; 198 mM for D-glucose (pH 7.5, 42°C) [Haloferax volcanii]
Specific activity: 7.8 µmol/min/mg (substrate D-glucose, pH 7.5, 42°C) [Haloferax volcanii]; 24.1 µmol/min/mg (substrate D-xylose, pH 7.5, 42°C) [Haloferax volcanii]
Function: physiological function (D-xylose is oxidized exclusively to the tricarboxylic acid cycle intermediate alpha-ketoglutarate, involving D-xylose dehydrogenase (HVO_B0028), a xylonate dehydratase (HVO_B0038A), 2-keto-3-deoxyxylonate dehydratase (HVO_B0027), and alpha-ketoglutarate semialdehyde dehydrogenase (HVO_B0039). An HVO_B0028 gene deletion mutant cannot grow on xylose but grows unaffected on glucose as the wild-type) [Haloferax volcanii]
Subunits: tetramer (4 * 55000, SDS-PAGE) [Haloferax volcanii]
Molecular weight: 165000 Da (gel filtration) [Haloferax volcanii]
Names used: HVO_B0028 [Haloferax volcanii]; xacA [Haloferax volcanii]